Kinase: PGK1 (phosphoglycerate kinase 1)
Organism: Homo sapiens
Source: PhosphoSitePlus kinase-substrate dataset
Notation: residue and position, then seven residues on each side, with modifiable residues in lower case

Substrates (5):
- BECN1 (beclin 1): S30 QPLkLDTsFkILDRV (in vivo and in vitro)
- PGK1 (phosphoglycerate kinase 1): Y324 GPESSkkyAEAVTRA in PGK (in vivo and in vitro)
- AKT1S1 (AKT1 substrate 1): T246 LPRPRLNtsDFQkLK in PRAS (in vivo and in vitro)
- PDK1 (pyruvate dehydrogenase kinase 1): T338 LFNYMyStAPRPRVE in HATPase_c (in vivo)
- VASP (vasodilator stimulated phosphoprotein): S239 GAKLRKVsKQEEASG (in vivo)
